Data on one enzyme class from the literature (BRENDA)
Reaction: geranylgeranyl diphosphate = fusicocca-2,10(14)-diene + diphosphate
Natural substrates and products in Diaporthe amygdali: geranylgeranyl diphosphate -> fusicocca-2,10(14)-diene + diphosphate (the enzyme contains two domains, an N-terminal terpene cyclase domain and a C-terminal prenyltransferase domain, and converts isoprene units sequentially into geranylgeranyl diphosphate and then into fusicocca-2,10 (14)-diene) [Toyomasu 2007]; geranylgeranyl diphosphate -> fusicocca-2,10(14)-diene + diphosphate [Chen 2016, Pemberton 2017]
Substrates and products in Diaporthe amygdali: geranylgeranyl diphosphate -> fusicocca-2,10(14)-diene + diphosphate [Toyomasu 2007]; (2E,6E)-farnesyl diphosphate -> (E,E)-farnesol + (E)-nerolidol + farnesene + diphosphate [Chen 2016]; geranyl diphosphate -> geraniol + linalool + diphosphate [Chen 2016]
Metals and ions in Diaporthe amygdali: Mg2+ (essential) [Chen 2016]
KM in Diaporthe amygdali: 0.00014 mM for (2E,6E)-farnesyl diphosphate (pH and temperature not specified in the publication) [Chen 2016]; 0.00063 mM for geranylgeranyl diphosphate (pH and temperature not specified in the publication) [Chen 2016, Pemberton 2017]; 0.0092 mM for geranyl diphosphate (pH and temperature not specified in the publication) [Chen 2016]
kcat in Diaporthe amygdali: 0.021 s-1 for geranylgeranyl diphosphate (pH and temperature not specified in the publication) [Chen 2016, Pemberton 2017]; 0.027 s-1 for (2E,6E)-farnesyl diphosphate (pH and temperature not specified in the publication) [Chen 2016]; 0.036 s-1 for geranyl diphosphate (pH and temperature not specified in the publication) [Chen 2016]
kcat/KM in Diaporthe amygdali: 3.9 mM-1 s-1 for geranyl diphosphate (pH and temperature not specified in the publication) [Chen 2016]; 33 mM-1 s-1 for geranylgeranyl diphosphate (pH and temperature not specified in the publication) [Chen 2016, Pemberton 2017]; 190 mM-1 s-1 for (2E,6E)-farnesyl diphosphate (pH and temperature not specified in the publication) [Chen 2016]
Source tissue in Diaporthe amygdali: mycelium [Toyomasu 2007]
Variants in Diaporthe amygdali: D474A (partially inactivated mutant) [Chen 2016]; D92A (the mutant enzxme does not generate any cyclic products yet retains geranylgeranyl diphosphate synthase activity) [Chen 2016]
Subunits in Diaporthe amygdali: homohexamer (small-angle X-ray scattering) [Chen 2016]
Molecular weight in Diaporthe amygdali: 502000 Da (gel filtration) [Chen 2016]
Crystal structure in Diaporthe amygdali: sitting drop vapor diffusion method [Chen 2016]
Cloning in Diaporthe amygdali: heterologous expression of PaFS alone results in the accumulation of fusicocca-2,10 (14)-diene in Escherichia coli cells [Toyomasu 2007]; expressed in Escherichia coli BL21(DE3)RIL-CodonPlus cells [Chen 2016]
Natural substrates and products in Alternaria brassicicola: geranylgeranyl diphosphate -> fusicocca-2,10(14)-diene + diphosphate [Pathak 2016]
Substrates and products in Alternaria brassicicola: geranylgeranyl diphosphate -> fusicocca-2,10(14-diene) + diphosphate (multifunctional enzyme: geranylgeranyl diphosphate formation from isopentenyl diphosphate and dimethylallyl diphosphate) [Minami 2009]
Cloning in Alternaria brassicicola: expressed in Saccharomyces cerevisiae [Hashimoto 2009]; expressed in Escherichia coli [Minami 2009]
Substrates and products in Alternaria brassicicola ATCC 96836: geranylgeranyl diphosphate -> fusicocca-2,10(14-diene) + diphosphate (multifunctional enzyme: geranylgeranyl diphosphate formation from isopentenyl diphosphate and dimethylallyl diphosphate) [Minami 2009]

Organism in unnamed organism: strain ATCC96836 [Hashimoto 2009]

Enzyme: EC 4.2.3.43: fusicocca-2,10(14)-diene synthase.
Class: Lyases > Carbon-oxygen lyases > Acting on phosphates
Synonyms: fusicoccadiene synthase, PaDC4, PaFS, usicoccadiene synthase
KEGG pathways: Biosynthesis of secondary metabolites; Diterpenoid biosynthesis
MetaCyc pathways: brassicicene C biosynthesis; fusicoccin A biosynthesis
Protein in Diaporthe amygdali: PaFS (A2PZA5) [Toyomasu 2007, Chen 2016]; studied in [Pemberton 2017]
Names used in Diaporthe amygdali: fusicoccadiene synthase [Toyomasu 2007, Chen 2016, Pemberton 2017]; PaFS [Toyomasu 2007]
Protein in Alternaria brassicicola: studied in [Hashimoto 2009, Pathak 2016]; bsc8 (C9K2Q3) (strain ATCC96836) [Minami 2009]
Names used in Alternaria brassicicola: fusicoccadiene synthase [Hashimoto 2009, Minami 2009, Pathak 2016]
Protein in Alternaria brassicicola ATCC 96836: studied in [Hashimoto 2009]; bsc8 (C9K2Q3) (strain ATCC96836) [Minami 2009]

References:
[Toyomasu 2007] Toyomasu, T.; Tsukahara, M.; Kaneko, A.; Niida, R.; Mitsuhashi, W.; Dairi, T.; Kato, N.; Sassa, T. Fusicoccins are biosynthesized by an unusual chimera diterpene synthase in fungi (2007), Proc. Natl. Acad. Sci. USA, 104, 3084-3088.
[Hashimoto 2009] Hashimoto, M.; Higuchi, Y.; Takahashi, S.; Osada, H.; Sakaki, T.; Toyomasu, T.; Sassa, T.; Kato, N.; Dairi, T. Functional analyses of cytochrome P450 genes responsible for the early steps of brassicicene C biosynthesis (2009), Bioorg. Med. Chem. Lett., 19, 5640-5643.
[Minami 2009] Minami, A.; Tajima, N.; Higuchi, Y.; Toyomasu, T.; Sassa, T.; Kato, N.; Dairi, T. Identification and functional analysis of brassicicene C biosynthetic gene cluster in Alternaria brassicicola (2009), Bioorg. Med. Chem. Lett., 19, 870-874.
[Chen 2016] Chen, M.; Chou, W.K.; Toyomasu, T.; Cane, D.E.; Christianson, D.W. Structure and function of fusicoccadiene synthase, a hexameric bifunctional diterpene synthase (2016), ACS Chem. Biol., 11, 889-899 .
[Pemberton 2017] Pemberton, T.A.; Chen, M.; Harris, G.G.; Chou, W.K.; Duan, L.; Koeksal, M.; Genshaft, A.S.; Cane, D.E.; Christianson, D.W. Exploring the influence of domain architecture on the catalytic function of diterpene synthases (2017), Biochemistry, 56, 2010-2023 .
[Pathak 2016] Pathak, R.; Taj, G.; Pandey, D.; Kasana, V.; Baunthiyal, M.; Kumar, A. Molecular modeling and docking studies of phytoalexin(s) with pathogenic protein(s) as molecular targets for designing the derivatives with anti-fungal action on Alternaria spp. of Brassica (2016), Plant OMICS, 9, 172-182 .